Larocque2014 - Clostridium metabolic network reconstruction (BioModels MODEL1407050000): Teichoic acid biosynthesis
Organism: Clostridioides difficile 630
6 reactions.

1. Lipoteichoic acid biosynthesis (ID_632)
   D-alanine + L-1-phosphatidyl-glycerol + glycerophosphoglycoglycerolipid <-> lipoteichoic acid  (cytosol)

2. UDP-N-acetyl-D-glucosamine:undecaprenyl-phosphate N-acetyl-D-glucosamine phosphotransferase (ID_324), EC 2.7.8.33
   UDP-alpha-N-acetyl-D-glucosamine + ditrans,octacis-undecaprenyl phosphate -> uridine-5'-phosphate + undecaprenyl-N-acetyl-alpha-D-glucosaminyl-pyrophosphate  (cytosol)

3. N-acetylglucosaminyldiphosphoundecaprenol N-acetyl-beta-D-mannosaminyltransferase (ID_609), EC 2.4.1.187
   UDP-N-acetyl-D-mannosamine + undecaprenyl-N-acetyl-alpha-D-glucosaminyl-pyrophosphate -> UDP + N-acetyl-beta-D-mannosaminyl-1,4-N-acetyl-D-glucosaminyldiphosphoundecaprenol  (cytosol)

4. CDPglycerol:poly(glycerophosphate) glycerophosphotransferase (ID_59), EC 2.7.8.-
   CDP-glycerol + N-acetyl-beta-D-mannosaminyl-1,4-N-acetyl-D-glucosaminyldiphosphoundecaprenol -> CMP + teichoic acid  (cytosol)

5. lysyltransferase (ID_200), EC 2.3.2.3
   L-1-phosphatidyl-glycerol + L-lysine <-> H2O + 3-phosphatidyl-1'-(3'-O-L-lysyl)glycerol  (cytosol)

6. trans-hexaprenyltranstransferase (ID_486), EC 2.5.1.30
   isopentenyl diphosphate + all-trans-hexaprenyl diphosphate -> all-trans-heptaprenyl diphosphate + diphosphate  (cytosol)